A human gene variant entry

Variations:
  mutations; OmimVar: 608059

Networks:
  NOTCH signaling (nt06511)

Diseases:
  Spondylocostal dysostosis (H00517)

Name of this variant: HES7 mutation
KEGG variant 84667v1, Homo sapiens
Type: Loss of function
Gene: HES7  transcription factor HES-7 isoform 2

References:
  Zhou B et al. Notch signaling pathway: architecture, disease, and therapeutics. Signal Transduct Target Ther 7:95 (2022) PMID:35332121
